Pathway: lipid IV(A) biosynthesis
Organism: Lawsonia intracellularis (strain PHE/MN1-00)

Class: Glycolipid biosynthesis

Sub-pathway: lipid IV(A) from (3R)-3-hydroxytetradecanoyl-[acyl-carrier-protein] and UDP-N-acetyl-alpha-D-glucosamine
Step 2 of 6: UDP-3-O-acyl-N-acetylglucosamine deacetylase, gene lpxC (LI0627), UniProt Q1MQP6, EC 3.5.1.108
  a UDP-3-O-[(3R)-3-hydroxyacyl]-N-acetyl-alpha-D-glucosamine + H2O = a UDP-3-O-[(3R)-3-hydroxyacyl]-alpha-D-glucosamine + acetate [RHEA:67816]
  Cofactors: Zn(2+)
  Function: Catalyzes the hydrolysis of UDP-3-O-myristoyl-N-acetylglucosamine to form UDP-3-O-myristoylglucosamine and acetate, the committed step in lipid A biosynthesis.
  Evidence for the pathway: by sequence model
